mannose-6-phosphate 6-reductase
EC 1.1.1.224
Class: Oxidoreductases > Acting on the CH-OH group of donors > With NAD+ or NADP+ as acceptor
Systematic name: D-mannitol-1-phosphate:NADP+ 6-oxidoreductase
Also called: NADPH-dependent mannose 6-phosphate reductase; mannose-6-phosphate reductase; 6-phosphomannose reductase; NADP+-dependent mannose-6-P:mannitol-1-P oxidoreductase; NADPH-dependent M6P reductase; NADPH-mannose-6-P reductase

Reaction
D-mannitol 1-phosphate + NADP+ = D-mannose 6-phosphate + NADPH + H+

Reactions in KEGG
D-Mannitol 1-phosphate + NADP+ <=> D-Mannose 6-phosphate + NADPH + H+ (R01817)

Substrates
D-mannitol 1-phosphate; NADP+

Products
D-mannose 6-phosphate; NADPH; H+

Comment
Involved in the biosynthesis of mannitol in celery (Apium graveolens) leaves.

History
EC 1.1.1.224 created 1989

References
Rumpho ME et al. A Pathway for Photosynthetic Carbon Flow to Mannitol in Celery Leaves : Activity and Localization of Key Enzymes. Plant Physiol 73:869-873 (1983) PMID:16663332
